Reaction: Xylotriose (MNXM1106798) + 2 H2O (WATER) = 3 D-xylose (MNXM169454)
Not balanced or not checked.

The same reaction in each source database:
- BiGG: 3 D-Xylose = 2 H2O H2O + Xylotriose

Names: Exo-xylosidase

Source identifiers: BiGG XYLOS2
MetaNetX MNXR105259
